Kif5b (MGI:MGI:1098268)
Organism: Mus musculus
Type: Gene Ontology causal activity model

Annotated activities:
- Kif5b has microtubule motor activity [author statement supported by traceable reference: PMID 10964943]
- Kif5b acts causally upstream of or within vesicle transport along microtubule (occurs in liver) [genetic interaction: PMID 17360972]
- Kif5b acts causally upstream of or within plus-end-directed vesicle transport along microtubule (occurs in liver) [mutant phenotype: PMID 17360972]
- Kif5b acts causally upstream of or within cellular response to type II interferon [direct assay: PMID 19144319]
- Kif5b acts causally upstream of or within microtubule-based process [author statement supported by traceable reference: PMID 11486041]
- Kif5b acts causally upstream of or within mitocytosis [mutant phenotype: PMID 34048705]
- Kif5b acts causally upstream of or within mitochondrion transport along microtubule [mutant phenotype: PMID 34048705]
- Kif5b acts causally upstream of or within mitochondrial transport [author statement supported by traceable reference: PMID 11486041]
- Kif5b acts causally upstream of or within cytoplasm organization [mutant phenotype: PMID 9657148]
- Kif5b has protein binding; input Kifc1 [physical interaction: PMID 17360972]
- Kif5b has protein binding; input Kif5c [physical interaction: PMID 10964943]
- Kif5b has protein-containing complex binding; input AMPA glutamate receptor complex [direct assay: PMID 29276473]
Other statements:
- Kif5b (located in ciliary rootlet) [direct assay: PMID 16018997]
- Kif5b (located in cytoplasm) [direct assay: PMID 16018997]
- Kif5b (located in endocytic vesicle (part of liver)) [direct assay: PMID 17360972]
- Kif5b (located in membrane-bounded organelle) [direct assay: PMID 12805290]
- Kif5b (located in mitochondrion) [direct assay: PMID 34048705]
- Kif5b (located in neuron projection) [direct assay: PMID 16301330]
- Kif5b (located in phagocytic vesicle) [direct assay: PMID 19144319]
- Kif5b (part of kinesin complex) [author statement supported by traceable reference: PMID 10964943]